Reaction: gamma-L-glutamyl-[(S)-allyl]-L-cysteine + H2O = S-allylcysteine + L-glutamate
Mass and charge balanced.
Compounds:
- gamma-L-glutamyl-[(S)-allyl]-L-cysteine (MNXM128449; metacycM:CPD-17443), C11H17N2O5S, charge -1, SMILES C=CCSC[C@H](NC(=O)CC[C@H]([NH3+])C(=O)[O-])C(=O)[O-]
- H2O (WATER; mnx:WATER), H2O, charge 0, SMILES [H]O[H]
- S-allylcysteine (MNXM740651; chebi:74077), C6H11NO2S, charge 0, SMILES C=CCSC[C@H](N)C(=O)O
- L-glutamate (MNXM741173; chebi:29985), C5H8NO4, charge -1, SMILES [NH3+][C@@H](CCC(=O)[O-])C(=O)[O-]

The same reaction in each source database:
- MetaCyc: gamma-L-glutamyl-[(S)-allyl]-L-cysteine + H2O => L-glutamate + S-allyl-L-cysteine
- ModelSEED: H2O + gamma-L-glutamyl-[(S)-allyl]-L-cysteine = L-Glutamate + S-Allyl-L-cysteine

Names: glutamyl aminopeptidase
EC numbers: 3.4.11.7 (glutamyl aminopeptidase)
Source identifiers: MetaCyc RXN-16194, ModelSEED rxn44425
MetaNetX MNXR119932
